Complex: SNARE complex (Cplx1, Snap25, Stx1a, Syt1, Vamp2)
Organism: Rattus norvegicus
Source: CORUM 5.0

Subunits:
1. Cplx1
2. Snap25
3. Stx1a
4. Syt1
5. Vamp2